# rocR regulon

Organism: Bacillus subtilis 168
Source: SubtiWiki

transcriptional activator

Activated targets (7):
- rocG (BSU_37790), glutamate dehydrogenase
Operon rocD-rocE-rocF
  - rocD (BSU_40340), ornithine transaminase
  - rocE (BSU_40330), amino acid permease
  - rocF (BSU_40320), arginase
Operon rocA-rocB-rocC
  - rocA (BSU_37780), 3-hydroxy-1-pyrroline-5-carboxylate dehydrogenase
  - rocB (BSU_37770), N-carbamoyl-L-ornithine hydrolase
  - rocC (BSU_37760), major transporter for arginine

Repressed targets (2):
- lexA (BSU_17850), transcriptional repressor of the SOS regulon: autorepression
- rocR (BSU_40350), transcriptional activator: autorepression

Regulator gene: transcriptional regulator (NtrC/NifA family)
Function: transcriptional activator of arginine utilization operons
Locus: BSU_40350
